cell cycle: g2/m checkpoint

Organism: Homo sapiens
Source: BioCarta (as imported by the Pathway Interaction Database) g2pathway

Outcomes:
- protein ubiquitination: activated by: CDC34
- DNA repair: activated by: BRCA1 {active}

Steps (the source gives no order; links and order are inferred where one step's product is used by another):

Step 1
Inputs: ATM
Outputs: ATM {active}
Activated by: the process DNA damage
Followed by: step 2, step 5, step 3, step 4

Step 2
Inputs: BRCA1
Outputs: BRCA1 {active}
Catalyst: ATM {active}
Followed by: DNA repair, protein ubiquitination

Step 3
Inputs: CHK2 (CHEK2)
Outputs: CHK2 (CHEK2) {active}
Catalyst: ATM {active}
Followed by: step 10, step 11

Step 4
Inputs: CHK1 (CHEK1)
Outputs: CHK1 (CHEK1) {active}
Catalyst: ATM {active}
Followed by: step 8

Step 5
Inputs: p19 (CDKN2D) + p53/MDM2
Outputs: MDM2/p19 + p53 (TP53) {active} [nucleus]
Catalyst: ATM {active}
Where:
  p53/MDM2 = complex of MDM2, p53 (TP53)
  MDM2/p19 = complex of p19 (CDKN2D), MDM2

Step 6
Inputs: ATR
Outputs: ATR {active}
Activated by: the process DNA damage
Followed by: step 7, step 13, step 9, step 12

Step 7
Inputs: CHK1 (CHEK1)
Outputs: CHK1 (CHEK1) {active}
Catalyst: ATR {active}
Followed by: step 8

Step 8
Inputs: CDC25 (RASGRF1)
Outputs: CDC25 (RASGRF1) {inactive}
Catalyst: CHK1 (CHEK1) {active}

Step 9
Inputs: CHK2 (CHEK2)
Outputs: CHK2 (CHEK2) {active}
Catalyst: ATR {active}
Followed by: step 10, step 11

Step 10
Inputs: CDC25 (RASGRF1)
Outputs: CDC25 (RASGRF1) {inactive}
Catalyst: CHK2 (CHEK2) {active}

Step 11
Inputs: p19 (CDKN2D) + p53/MDM2
Outputs: MDM2/p19 + p53 (TP53) {active} [nucleus]
Catalyst: CHK2 (CHEK2) {active}

Step 12
Inputs: BRCA1
Outputs: BRCA1 {active}
Catalyst: ATR {active}
Followed by: DNA repair, protein ubiquitination

Step 13
Inputs: p19 (CDKN2D) + p53/MDM2
Outputs: MDM2/p19 + p53 (TP53) {active} [nucleus]
Catalyst: ATR {active}

Step 14
Inputs: CDC2/cyclin B
Outputs: CDC2/cyclin B {active}
Catalyst: CDC25 (RASGRF1)
Where:
  CDC2/cyclin B = complex of CDK1, Cyclin B (CCNB1)
  CDC2/cyclin B {active} = complex of CDK1, Cyclin B (CCNB1)
Followed by: step 15, step 18

Step 15
Inputs: 1-phosphatidylinositol 4-kinase (PI4KA)
Outputs: 1-phosphatidylinositol 4-kinase (PI4KA) {active}
Catalyst: CDC2/cyclin B {active}
Followed by: step 16, step 17

Step 16
Inputs: MYT1
Outputs: MYT1 {inactive}
Catalyst: 1-phosphatidylinositol 4-kinase (PI4KA) {active}

Step 17
Inputs: CDC25 (RASGRF1)
Outputs: CDC25 (RASGRF1) {active}
Catalyst: 1-phosphatidylinositol 4-kinase (PI4KA) {active}

Step 18
Inputs: CDC25 (RASGRF1)
Outputs: CDC25 (RASGRF1) {active}
Catalyst: CDC2/cyclin B {active}

Step 19
Inputs: DNA-PK (PRKDC)
Outputs: DNA-PK (PRKDC) {active}
Activated by: the process DNA damage
Followed by: step 20

Step 20
Inputs: p19 (CDKN2D) + p53/MDM2
Outputs: MDM2/p19 + p53 (TP53) {active} [nucleus]
Catalyst: DNA-PK (PRKDC) {active}

Step 21: Gene expression
Product: 14-3-3-sigma (SFN)
Activated by: p53 (TP53) {active} [nucleus] | p300 (EP300) [nucleus]
Followed by: step 22

Step 22: Complex assembly
Inputs: 14-3-3-sigma (SFN) + CDC2/cyclin B
Outputs: 14-3-3-sigma/CDC2/CYCLIN B
Where:
  14-3-3-sigma/CDC2/CYCLIN B = complex of CDK1, 14-3-3-sigma (SFN), Cyclin B (CCNB1)

Step 23: Gene expression
Product: GADD45A
Activated by: p300 (EP300) [nucleus] | p53 (TP53) {active} [nucleus]
Followed by: step 24

Step 24
Inputs: CDC2/cyclin B
Outputs: CDC2/cyclin B {inactive}
Catalyst: GADD45A
Where:
  CDC2/cyclin B {inactive} = complex of CDK1, Cyclin B (CCNB1)

Step 25: Gene expression
Product: p21 (CDKN1A)
Activated by: p53 (TP53) {active} [nucleus] | p300 (EP300) [nucleus]
Followed by: step 26

Step 26
Inputs: CDC2/cyclin B
Outputs: CDC2/cyclin B {inactive}
Catalyst: p21 (CDKN1A)

Step 27: Complex assembly
Inputs: 14-3-3 (YWHAH) + CDC25 (RASGRF1)
Outputs: CDC25/14-3-3
Where:
  CDC25/14-3-3 = complex of 14-3-3 (YWHAH), CDC25 (RASGRF1)

Step 28
Inputs: CDC2/cyclin B
Outputs: CDC2/cyclin B {inactive}
Catalyst: MYT1

Step 29
Inputs: MYT1
Outputs: MYT1 {inactive}
Catalyst: p90RSK (RPS6KA1)

Step 30
Inputs: CDC2/cyclin B
Outputs: CDC2/cyclin B {inactive}
Catalyst: WEE1

Participating genes (22): ATM, ATR, BRCA1, CCNB1, CDC34, CDK1, CDKN1A, CDKN2D, CHEK1, CHEK2, EP300, GADD45A, MDM2, MYT1, PI4KA, PRKDC, RASGRF1, RPS6KA1, SFN, TP53, WEE1, YWHAH